SCYL1 (Homo sapiens): relations recorded in Comparative Toxicogenomics Database
Gene-to-gene relations here were derived automatically, often by joining two papers through a shared chemical. They need not mean that one gene acts on the other.

SCYL1 has its expression controlled by INS [PMID 28628672]; NOG [PMID 27188386].
SCYL1 has its state changed by AQP7 [PMID 11972053, 32406909]; AQP9 [PMID 11972053, 19341753, 32406909]; AS3MT [PMID 28537708, 32406909]; CTSL [PMID 23968587, 32406909]; GSTO1 [PMID 16930657, 32406909]; PNP [PMID 12928150, 19248796, 32406909]; SLCO1B1 [PMID 16479312, 32406909].
SCYL1 is affected by 1-chloro-2,4-dinitrobenzene; 2,2',4,4'-Tetrabromodiphenyl ether [PMID 31675489]; 3,3',5,5'-tetrabromobisphenol A [PMID 31675489]; 3-isobutyl-1-methyl-7H-xanthine [PMID 28628672]; 4,4'-sulfonyldiphenol [PMID 28628672]; FR900359 [PMID 37730182]; N(alpha)-methyl-L-tryptophan [PMID 31054353]; acrolein [PMID 32699268]; aflatoxin B1 [PMID 30157460]; alpha-pinene [PMID 32699268]; arsenite(3-) [PMID 32406909]; benzo[a]pyrene [PMID 30157460]; bisphenol A [PMID 31675489]; bisphenol F [PMID 28628672]; butan-1-ol [PMID 29432896]; cyclosporin A [PMID 25562108]; cytarabine [PMID 21198554]; decabromodiphenyl ether [PMID 31675489]; dexamethasone [PMID 28628672]; dorsomorphin [PMID 27188386]; doxorubicin [PMID 29803840]; indometacin [PMID 28628672]; ivermectin [PMID 32959892]; ozone [PMID 32699268]; perfluorooctanoic acid [PMID 26879310].
SCYL1 is affected by ribonucleotide; sodium arsenite [PMID 30528433]; valproic acid [PMID 26272509, 27188386, 29154799]; volatile organic compound [PMID 32699268].
SCYL1 is in a complex with G3BP1.